# Cytotrophoblasts
Organism: Homo sapiens
Source: UniProt tissue, tissue

Members (4):
AAMP, APELA, ASCL2, EMP2